Regulon: Zur regulon
Organism: Pseudomonas syringae pv. tomato str. DC3000
Source: RegPrecise 3
Regulator type: Transcription factor
Regulation mode: repressor
Size: 11 genes in 6 operons
Method: comparative genomics reconstruction; positions are relative to the first gene's start codon
Biological process: Zinc homeostasis
Effector: Zinc ion, (Zn2+)
Regulator family: FUR
Regulator locus tag: PSPTO5267
Regulog: Zur - Pseudomonadaceae

Regulated operons:
- yciC-PF08856. Site: GTGTTGTTATACTATAACATCAT at -108 (score 5.4). Genes: yciC (PSPTO5526): Putative metal chaperone, GTPase of COG0523 family; PF08856 (PSPTO5525): hypothetical protein.
- folE2-can-PA4838. Site: ATGATGTTATAGTGTAACGAATT at -108 (score 5.4). Genes: folE2 (PSPTO2578): GTP cyclohydrolase I (EC 3.5.4.16) type 2; can (PSPTO2579): Carbonic anhydrase (EC 4.2.1.1); PA4838 (PSPTO2580): membrane protein-like protein.
- PA5537. Site: ATGATGTTATAGTATAACAACAC at -56 (score 5.5). Genes: PA5537 (PSPTO5527): hypothetical protein.
- zbp. Site: CACTTGTTATAAGATCACATAAC at -54 (score 5.7). Genes: zbp (PSPTO0683): Predicted zinc-binding protein.
- zur-znuC-znuB. Site: AACAGGTAACATAATAACGTCTC at -44 (score 4.2). Genes: zur (PSPTO5267): Zinc uptake regulation protein ZUR; znuC (PSPTO5266): Zinc ABC transporter, ATP-binding protein ZnuC; znuB (PSPTO5265): Zinc ABC transporter, inner membrane permease protein ZnuB.
- znuA. Site: GAGACGTTATTATGTTACCTGTT at -46 (score 4.7). Genes: znuA (PSPTO5268): Zinc ABC transporter, periplasmic-binding protein ZnuA.
